An enzyme

Reaction
- docosahexaenoate + NADPH + H+ + O2 = 22-hydroxydocosahexaenoate + NADP+ + H2O

Reactions in KEGG
- (4Z,7Z,10Z,13Z,16Z,19Z)-Docosahexaenoic acid + [Reduced NADPH---hemoprotein reductase] + Oxygen <=> 22-Hydroxydocosahexaenoate + [Oxidized NADPH---hemoprotein reductase] + H2O (R10795)

Substrates
- docosahexaenoate; NADPH; H+; O2

Products
- 22-hydroxydocosahexaenoate; NADP+; H2O

This enzyme is docosahexaenoic acid omega-hydroxylase.
EC 1.14.13.199
Class: Oxidoreductases > Acting on paired donors, with incorporation or reduction of molecular oxygen > With NADH or NADPH as one donor, and incorporation of one atom of oxygen into the other donor
Systematic name: docosahexaenoate,NADPH:oxygen oxidoreductase (22-hydroxydocosahexaenoate forming)
Also called: CYP4F3B; CYP4V2; docosahexaenoate,NADPH:O2 oxidoreductase (22-hydroxydocosahexaenoate forming)

Comment
- Isolated from human eye tissue. Defects in the enzyme are associated with Bietti crystalline corneoretinal dystrophy. The enzyme also produces some 21-hydroxydocosahexaenoate. Acts in a similar way on icosapentaenoic acid.

History
- EC 1.14.13.199 created 2014

References
- Nakano M et al. CYP4V2 in Bietti's crystalline dystrophy: ocular localization, metabolism of omega-3-polyunsaturated fatty acids, and functional deficit of the p.H331P variant. Mol Pharmacol 82:679-86 (2012) PMID:22772592
